Candidate Homo sapiens genes, from OCR of the figure and alias matching: MTOR, METTL3, PTEN, DDX3X, NLRP3, SIRT1, GSDMD
Candidate Mus musculus genes, from OCR of the figure and alias matching: Mtor, Mettl3, Pten, Ddx3x, Nlrp3, Sirt1, Gsdmd

Caption: PTEN/PI3K/Akt signaling pathway is involved in the regulation of pyroptosis. (1) PPAR can regulate the transcription of PTEN, and METTL3 can also modify PTEN. (2) Upregulation of PTEN can reduce the phosphorylation of PI3K and Akt. SIRT1 can interact with Akt directly, consequently promoting the activity of Akt and inhibiting the production of ROS via Akt/PDH axis. (3) DDX3X can be phosphorylated by Akt, and Akt can increase the phosphorylation of NLRP3. (4) PI3K/Akt/mTOR/NF-κB signaling pathway can also regulate pyroptosis mediated by NLRP3 inflammasome. (5) PTEN directly interacts with NLRP3 and enables NLRP3 inflammasome assembly and activation.
Paper: NLRP3-mediated pyroptosis in diabetic nephropathy. Jiayi Wan, et al. Front Pharmacol. 2022;13:998574. PMC9593054, F6
Pathway figure: NLRP3-mediated pyroptosis in diabetic nephropathy
